Asb2 (MGI:MGI:1929743)
Organism: Mus musculus
Type: Gene Ontology causal activity model

Annotated activities:
- Asb2 acts causally upstream of or within myoblast differentiation [PMID 19300455]
- Asb2 acts causally upstream of or within ubiquitin-dependent protein catabolic process (input Flnb) [PMID 19300455]
- Asb2 acts causally upstream of or within protein polyubiquitination (input Flnb) [PMID 19300455]
- Asb2 acts causally upstream of or within skeletal muscle cell differentiation [PMID 22147266]
Other statements:
- Asb2 (contributes to ubiquitin protein ligase activity (input Flnb)) [PMID 19300455]
- Asb2 (part of Cul5-RING ubiquitin ligase complex) [PMID 19300455]